Equation: D-arabinonate = 2-dehydro-3-deoxy-D-arabinonate + H2O
Left side:
- D-arabinonate: CHEBI:16157; formula C5H9O6, charge -1; SMILES O=C([O-])[C@@H](O)[C@H](O)[C@H](O)CO
Right side:
- 2-dehydro-3-deoxy-D-arabinonate: CHEBI:16699; formula C5H7O5, charge -1; SMILES O=C([O-])C(=O)C[C@H](O)CO
- H2O [water]: CHEBI:15377; formula H2O, charge 0; SMILES O
Reaction SMILES (left to right): O=C([O-])[C@@H](O)[C@H](O)[C@H](O)CO>>O=C([O-])C(=O)C[C@H](O)CO.[H]O[H]
Status: approved, chemically balanced.

Enzymes curated in Swiss-Prot (1 proteins, 1 organisms):
- Saccharolobus solfataricus (strain ATCC 35092 / DSM 1617 / JCM 11322 / P2) (Sulfolobus solfataricus): araD (Q97U96; experimental; PMID:16849334)

Literature: PMID:14342329, PMID:14323651

Enzyme classification: EC 4.2.1.5, arabinonate dehydratase
Gene Ontology function: GO:0047675 arabinonate dehydratase activity
Cross-references: MetaCyc ARABINONATE-DEHYDRATASE-RXN; KEGG R03032
Rhea entry RHEA:21836.
